Relations of Homo sapiens SLC24A5 in Comparative Toxicogenomics Database, through Pathway Commons
This database curates links between chemicals and genes. Its gene-to-gene pairs are inferred by rule, often only because both genes are linked to the same chemical, so the cited papers may not show a direct effect.

SLC24A5 is affected by 2,2',4,4'-Tetrabromodiphenyl ether [PMID 19095052]; Arsenic [PMID 25304211]; CGP 52608 [PMID 28238834]; benzo[a]pyrene [PMID 27901495]; cadmium atom [PMID 35301059]; doxorubicin [PMID 29803840]; polychlorobiphenyl [PMID 21334430]; sodium arsenite [PMID 28589171].
SLC24A5 is in a complex with RORA.